MNXR132242: cellulase

Reaction: Cellotriitol + beta-cellobiose = Cellopentaitol + H2O
Not balanced or not checked.
Compounds:
- Cellotriitol (MNXM164669; sabiorkM:29187)
- beta-cellobiose (MNXM726890; chebi:36217), C12H22O11, charge 0, SMILES OC[C@H]1O[C@@H](O[C@H]2[C@H](O)[C@@H](O)[C@H](O)O[C@@H]2CO)[C@H](O)[C@@H](O)[C@@H]1O
- Cellopentaitol (MNXM167404; sabiorkM:29189), C30H54O26, charge 0, SMILES OC[C@@H](O)[C@@H](O[C@@H]1O[C@H](CO)[C@@H](O[C@@H]2O[C@H](CO)[C@@H](O[C@@H]3O[C@H](CO)[C@@H](O[C@@H]4O[C@H](CO)[C@@H](O)[C@H](O)[C@H]4O)[C@H](O)[C@H]3O)[C@H](O)[C@H]2O)[C@H](O)[C@H]1O)[C@H](O)[C@@H](O)CO
- H2O (WATER; mnx:WATER), H2O, charge 0, SMILES [H]O[H]
EC numbers: 3.2.1.4 (cellulase)

The same reaction in each source database:
- SABIO-RK 13691: H2O + Cellopentaitol = Cellobiose + Cellotriitol
